Benzene
Homo sapiens, Comparative Toxicogenomics Database, MeSH D001554

Benzene results in increased expression of mRNA:
- AAR2, ABCB1, ABTB3, ADNP, ADPRS, AGO1, AGPAT4-IT1, AKAP17A, AKNA, ALG2, AMDHD2, AMPD2, ANKDD1A, ANKH, ANPEP, AP3M2, ARFGAP2, ARID2, ARPC1A, ARRDC2, ASMTL, ASXL1, ATP1B3, ATP2A2, ATP6V1B2, ATRN, AUTS2, AVPI1, BAP1, C8orf76, CASC3, CASP3, CASP9, CBLB, CCR5, CCT6B, CD5, CD7, CD86, CDCP1, CERK, CHLSN, CHMP1A, CHRNA10, CHST7, CLEC5A, CRADD, CRNKL1, CRYBG1, CSRNP2, CTLA4, CTPS1, CUL4A, CXCR6, CYTH1, DDX52, DGAT2, DHRS9, DIDO1, DLL1, DOLK, DOP1A, DSTYK, DUSP18, DUSP4, DYNC1H1, E2F6, EED, EGLN2, EGR2, EGR3, EIF3B, EIF4ENIF1, ELAPOR2, ELP2, EML4, ENC1, ENPP2, ERMN, ETF1, EXOC1, FAM131A, FAM20C, TSLIG3A, FASN, FBXW2, FMNL1, FRAT2, GAS2L3, GFI1, GGA1, GGA2, GK, GLB1L2, GLUL, GMEB2, GPR137B, GSDME, GTF3C2, HARS2, HAS1, HEG1, HMGCR, HMOX1, HPS6, HYAL2, IL1R2, IL21R, ING5, INPP1, ITGA5, JAKMIP3, JOSD1, KAT6A, KDM5B, KHNYN, KIF1B, KLHDC4, KLHL12, KMT2B, LEPROTL1, LHFPL2, LITAF, LPXN, MANBAL, MAP1S, MAPKAPK2, MAT2A, MCEMP1, MECP2, MELTF, MFAP1, MITF, MMP24, MMP9, MSL2, MTMR14, MYD88, MYL5, NAB1, NAB2, NARF, NFATC1, NFE2L3, NFKBIB, NPC1, NR4A2, NR4A3, NRIP3, NSMAF (PMID 19162166)
- NUP205, ORAI2, OSBP, OXSM, P2RX4, P2RX7, P2RY8, PAFAH1B1, PAPSS2, PBDC1, PDE4A, PDXK, PEAK1, PELO, PGK1, PHF13, PHLPP2, PI4K2A, PLA2G7, PLEKHM1, PLEKHO2, PLK2, PLPP3, PMEPA1, POLR2B, POLR3F, POR, PPARG, PPME1, PPP1R10, PPP1R16B, PPP1R17, PRKX, PRPF4, PRPF8, PSMD11, PSMD12, PSME4, PTPN22, PTPN7, RAB11FIP4, RAB22A, RAB2B, RANGAP1, RASSF2, RBM23, RBM47, RBPJ, RELB, RHBDD2, RHOF, RIC8A, RNF121, RRAGB, RRAGC, RSPRY1, RUNX1, SC5D, SDS, SEC16A, SETD5, SH2D2A, SIPA1, SIRPA, SLC15A3, SLC16A3, SLC17A5, SLC25A3, SLC35E1, SLC49A4, SLC61A1, SLC7A5, SMAD3, SMC4, SORL1, SPAG4, SPAG5, SPAG9, SPOCK2, SREBF1, SRP54, SRSF2, SRXN1, ST3GAL1, ST3GAL5, STK40, SURF4, TAF5, TBC1D2B, TECR, TESK1, TEX30, TINF2, TM2D2, TMEM120A, TMEM127, TMEM39A, TMEM87A, TNFSF14, TOR1B, TP53INP2, TPCN2, TPD52L2, TRAF3, TRIM11, TRIM39, TRMT11, TSEN54, TTC19, UAP1, UBE2Q1, UBR5, VAPA, VCAN, VENTX, VMO1, VOPP1, VPS26A, WDR91, XPC, XPO5, ZC3HAV1, ZCCHC14, ZFAND2B, ZNF155, ZNF235, ZNF250, ZNF416, ZNF615, ZNF655, ZNF700, ZSCAN22, ZSCAN32, ZUP1 (PMID 19162166)
- BCL2A1, BCL6, BIRC3, BTG1, CTH, CXCR4, DENND5A, DNAJB9, ELOVL6, EVI2A, FILIP1L, GADD45A, HERC5, HIVEP2, HNRNPLL, IFIT1, IFIT2, IFIT3, IFNGR2, MAP3K8, MXD1, NCF2, NEDD9, NFAT5, NFIB, NFKBIA, PELI1, PMAIP1, PRNP, PTGER2, RAB8B, RNF149, SESN2, SLC7A11, STX11, TNFAIP3, USP18, XBP1, ZCCHC2 (PMID 20359517)
- ACOT9, CCNT2, CD44, CISH, CLTC, CREM, CRK, CXCL16, DESI2, EOLA1, IFNGR1, IL10RA, IL11RA, IL16, IL2RB, IL4R, IL6R, KLF13, KPNA1, LGALS8, MIR22HG, NAMPT, PAXBP1, PDE4D, PIK3R5, PPP1CB, PTPRE, PURB, SARNP, SLFN11, SOCS3, TBC1D7, TLR2, USP3, ZNF302, ZNF331 (PMID 15929907)
- ALOX15, ALOX5, C2, CCL5, CDC42, CFB, FLNA, HLA-DRA, IL10RB, IL1RAP, IRF1, LY96, MAFF, MAP3K5, MAPK1, MAPK14, MAPK3, MEF2A, MX1, MX2, NFKB1, OAS2, RIPK1, RPS6KA5, SFN, TLR1, TLR3, TLR5 (PMID 33064461)
- ABLIM1, ADGRB3, CSF2RB, CYP4F3, FPR1, GCL, HBB, IFITM2, PRKCH, PRKDC, PTGS2, RASGRP1, SEL1L, SLC38A2, SPTBN1, TDP2 (PMID 20036648)
- CCL2, CD69, DNAJB4, EGR1, GCLM, HERPUD1, HSPA8, RIT1, SERTAD1 (PMID 21843810)
- CD247, CD3D, CD3E (PMID 22214187)
- CXCL1, LYN, TGFBR3 (PMID 16188089)
- CYP2E1, GSTP1, NQO1 (PMID 18952161)
- DKK1, KITLG, RUNX2 (PMID 22960397)
- DNMT3A, FOS, JUN (PMID 21325737)
- IFITM1, PTPRC, STAT4 (PMID 16188087)
- BSG, NOTCH1 (PMID 24993241)
- CD59, TRA (PMID 16188091)
- CYP1A1, EPHX1 (PMID 33269480)
- MMP2, MMP3 (PMID 19446245)
- SP3, TP53 (PMID 21382456)
- CXCL8 (PMID 11306435)
- DNMT1 (PMID 35135009)
- MECOM (PMID 35092719)
- UCA1 (PMID 34612549)

Benzene results in decreased expression of mRNA:
- ACSBG1, AKAP19, ALOX12, CD69, CLU, CSNK1E, CTTN, DNAJB1, DUSP1, F13A1, FARS2, FCHSD2, FCRLA, FDFT1, GNAZ, GNG11, GP1BA, GP9, H2AC18, H2BC12, H2BC21, H3C1, HGD, HSPA1B, IFI44L, IFI6, INPP4B, ISG15, ITGA2B, ITGB5, KLF2, KLF6, LTBP1, MEIS1, MIIP, MPL, MX1, PCSK5, PDZK1IP1, PMAIP1, PPP1R15A, RGS1, RNF144A, RPS21, RUFY1, SH3BGRL2, SPARC, SPOCD1, STRBP, TBCK, TNFAIP3, TRIP11, TSPAN33, WASF3, ZDHHC14, ZFP36 (PMID 19162166)
- BCL2L1, C1R, C1S, C5, CSF1, CXCL5, CXCR4, FXYD2, GNAS, H3C2, HDAC4, HIF1A, HMGB1, HMGB2, HRAS, IL11, IL1R1, IL6R, IRF7, KEAP1, LIMK1, MAFG, MAFK, MAP2K6, MAPKAPK2, MEF2D, NFATC3, NR3C1, PDGFA, PLA2G4A, PRKCA, PTK2, RELA, RHOA, RIPK2, SHC1, TGFB1, TGFB2, TLR6, TRAF2, TWIST2 (PMID 33064461)
- CALM1, GP1BB, HSPA1A, IFNG, JUN, LINC00869, MAP4, MYNN, PDE7B, PF4, PKIG, PSRC1, RNF31, SARAF, TFPI, TGOLN2, TMEM107, TMEM40, UCP1, USP16 (PMID 15929907)
- ACTA2, ALDH2, RHOB, ATF3, CST3, KLF4, LGALS1, LGALS2, NAAA, S100A10, SLC25A6, TKT, TPP1, VAMP8 (PMID 20036648)
- ANKFY1, ANLN, AR, ARHGAP19, CDCA2, DEPDC1, ELK1, FBXW9, HERC2, HTR5A, KIF20A, MKI67, MT1G, MT1X (PMID 21843810)
- BAX, BCL2, RAD51, XPA, XPC (PMID 18724895)
- MYB, NEFM, NFYA, SP1, TOP2A (PMID 21382456)
- HLA-DMB, HLA-DPB1, HLA-DQA1, ITGB2 (PMID 16188091)
- CD247, CD3E, CD3G (PMID 22214187)
- CDC37, PPP3CB, RHOB (PMID 16188087)
- FOSB, MCTS1, PARK7 (PMID 16188089)
- CDKN2A, CDKN2B (PMID 20044985)
- TIMP1, TIMP2 (PMID 31154059)
- CYP1B1 (PMID 20359517)
- IGF2BP2 (PMID 38367942)
- LINC00173 (PMID 35135009)
- PARP1 (PMID 20230882)
- TP53 (PMID 19505915)
- TUG1 (PMID 39357595)

Benzene affects the expression of mRNA:
- ACSL1, CCL20, CD44, CLEC5A, F3, GPR132, IL1A, IL1RN, KCNJ2, PLAUR, PRG2, PTGS2, PTX3, SERPINB2, SLC2A6, TNFAIP6 (PMID 21147609)
- APEX1, BRCA2, CRY1, ERCC1, ERCC3, FOXN3, ORC1, POLK, PRIM2, PRKDC, RBMS1, RECQL, SET, SKIC2, SON, XRCC6 (PMID 16188086)
- CXCL16, JUN, PF4, ZNF331 (PMID 17119257)
- MMP2, MMP9, TNC (PMID 31154059)
- NFKBIA (PMID 30300410)

Benzene results in increased expression of protein:
- BCL2, CCND1, CDKN1A, RB1 (PMID 20850422)
- CD1B, FKBP1A, IL4R, MMP13 (PMID 14673790)
- CCL5, CSF2, CXCL8 (PMID 11306435)
- CYP4F3 (PMID 20036648)
- FKBP5 (PMID 15036117)
- HSPA5 (PMID 12183065)
- PTGS2 (PMID 21801798)

Benzene results in decreased expression of protein:
- IGF2BP1, IGF2BP2 (PMID 38367942)
- PF4, PPBP (PMID 16286641)
- TOP2A (PMID 21382456)

Benzene results in increased expression of protein modified form:
- CDK1, RB1 (PMID 20850422)

Benzene results in increased activity of protein:
- CDK2 (PMID 9118908)
- TRPA1 (PMID 21591660)

Benzene results in decreased methylation of promoter:
- CYP2E1 (PMID 28823944)
- UCA1 (PMID 34612549)

Benzene results in increased methylation of promoter:
- IL6 (PMID 28823944)
- PARP1 (PMID 20230882)

Benzene binds to protein:
- ALB (PMID 1638689)

Benzene analog binds to protein:
- APP (PMID 15707952)

Benzene analog results in increased activity of protein:
- CASP3 (PMID 15826604)

Benzene analog results in increased expression of protein:
- CCNB1 (PMID 15826604)

Benzene analog results in increased phosphorylation of protein:
- CDK1 (PMID 15826604)

Benzene results in increased susceptibility to protein:
- CSF1 (PMID 8193360)

Benzene metabolite results in increased expression of protein:
- CXCL8 (PMID 15356918)

Benzene analog results in decreased activity of protein:
- DPP4 (PMID 17977724)

Benzene analog results in increased cleavage of protein:
- PARP1 (PMID 15826604)

Benzene results in increased secretion of protein:
- PLG (PMID 30213540)

Benzene results in increased mutagenesis of gene:
- TP53 (PMID 19862502)

Benzene results in increased phosphorylation of protein:
- TP53 (PMID 8076368)

Interactions in context:
- ABCB1 affects the susceptibility to Benzene (PMID 21619790)
- [Benzene binds to ALB protein] which results in increased chemical synthesis of ALB protein modified form (PMID 1638689)
- Benzene metabolite inhibits the reaction [ALB protein binds to Bromcresol Green] (PMID 36436547)
- Benzene promotes the reaction [2-benzoquinone binds to ALB protein] (PMID 17366815)
- Benzene promotes the reaction [benzene oxide binds to ALB protein] (PMID 10511253, 17366815)
- Benzene promotes the reaction [quinone binds to ALB protein] (PMID 17366815)
- ALOX5 gene SNP affects the susceptibility to Benzene (PMID 21540635)
- APEX1 gene polymorphism affects the susceptibility to Benzene (PMID 22245109)
- Benzene analog inhibits the reaction [APP protein binds to APP protein] (PMID 15707952)
- BRCA2 gene SNP results in increased susceptibility to Benzene (PMID 16728435)
- CAT protein results in decreased susceptibility to Benzene metabolite (PMID 10193577)
- Benzene inhibits the reaction [lipopolysaccharide, E coli O55-B5 results in increased secretion of CCL2 protein] (PMID 36416909)
- Benzene inhibits the reaction [lipopolysaccharide, E coli O55-B5 results in increased secretion of CCL3 protein] (PMID 36416909)
- CDKN1A gene results in decreased susceptibility to Benzene (PMID 19505915)
- [Benzene results in increased methylation of CDKN2A promoter] which results in decreased expression of CDKN2A mRNA (PMID 20044985, 20044985)
- CDKN2A gene polymorphism affects the susceptibility to Benzene (PMID 19596022)
- MDM2 gene polymorphism affects the reaction [CDKN2A gene polymorphism affects the susceptibility to Benzene] (PMID 19596022)
- [Benzene results in increased methylation of CDKN2B promoter] which results in decreased expression of CDKN2B mRNA (PMID 20044985, 20044985)
- CRP gene SNP affects the susceptibility to Benzene (PMID 21540635)
- Benzene promotes the reaction [[Lipopolysaccharides co-treated with CSF1 protein] results in increased chemical synthesis of Nitric Oxide] (PMID 8193360)
- Benzene promotes the reaction [[[Lipopolysaccharides co-treated with IFNG protein] co-treated with CSF1 protein] results in increased chemical synthesis of Nitric Oxide] (PMID 8193360)
- Benzene promotes the reaction [[CSF1R protein co-treated with Lipopolysaccharides] results in increased abundance of Nitric Oxide] (PMID 7884313)
- CSF3 exon SNP affects the susceptibility to Benzene (PMID 16230423)
- Acetylcysteine inhibits the reaction [Benzene results in increased expression of CXCL8 mRNA] (PMID 11306435)
- Benzene inhibits the reaction [lipopolysaccharide, E coli O55-B5 results in increased secretion of CXCL8 protein] (PMID 36416909)
- pyrrolidine dithiocarbamic acid inhibits the reaction [Benzene results in increased expression of CXCL8 mRNA] (PMID 11306435)
- SB 203580 inhibits the reaction [Benzene results in increased expression of CXCL8 mRNA] (PMID 11306435)
- CYP1A1 gene polymorphism affects the susceptibility to [Benzene co-treated with Toluene co-treated with ethylbenzene co-treated with Xylenes] (PMID 23138419)
- CYP1A1 gene polymorphism results in increased susceptibility to Benzene (PMID 16737584, 17479406)
- CYP1A1 protein results in increased metabolism of Benzene (PMID 17479406)
- CYP2D6 gene polymorphism results in increased susceptibility to Benzene (PMID 16737584, 17479406)
- CYP2D6 protein results in increased metabolism of Benzene (PMID 17479406)
- CYP2E1 gene polymorphism affects the susceptibility to Benzene (PMID 15226677, 16737589, 17095285)
- CYP2E1 gene polymorphism results in increased susceptibility to Benzene (PMID 15226677)
- CYP2E1 gene SNP affects the susceptibility to Benzene (PMID 21784317)
- CYP2E1 protein affects the metabolism of Benzene (PMID 15051535, 15226677)
- [CYP2E1 protein affects the metabolism of Benzene] which affects the chemical synthesis of catechol (PMID 15051535)
- [CYP2E1 protein affects the metabolism of Benzene] which affects the chemical synthesis of hydroquinone (PMID 15051535)
- [CYP2E1 protein affects the metabolism of Benzene] which affects the chemical synthesis of hydroxyhydroquinone (PMID 15051535)
- [CYP2E1 protein affects the metabolism of Benzene] which affects the chemical synthesis of muconic acid (PMID 15051535)
- [CYP2E1 protein affects the metabolism of Benzene] which affects the chemical synthesis of Phenol (PMID 15051535)
- [CYP2E1 protein affects the metabolism of Benzene] which affects the chemical synthesis of S-phenyl-N-acetylcysteine (PMID 15051535)
- CYP2E1 protein affects the susceptibility to Benzene (PMID 12460800, 8987251)
- CYP2E1 protein alternative form results in increased hydroxylation of Benzene (PMID 20033806)
- CYP2E1 protein results in increased hydroxylation of Benzene (PMID 15122651, 20033806)
- CYP2E1 protein results in increased metabolism of Benzene (PMID 17885617, 18350910, 9817075)
- CYP2E1 protein results in increased oxidation of Benzene (PMID 10207612, 1664256, 9118895)
- CYP2F1 protein results in increased hydroxylation of Benzene (PMID 15122651)
- EPHX1 polymorphism affects the susceptibility to Benzene (PMID 18784359, 18836923)
- EPHX1 protein affects the metabolism of Benzene (PMID 10511268)
- [EPHX1 protein affects the metabolism of Benzene] which affects the abundance of muconic acid (PMID 10511268)
- EPHX1 protein results in increased metabolism of Benzene (PMID 17885617)
- ERCC2 gene polymorphism results in increased susceptibility to Benzene (PMID 16889696)
- ERCC3 SNP affects the susceptibility to Benzene (PMID 19773279)
- Benzene analog binds to and results in decreased activity of GNRHR protein (PMID 18282756)
- GSTM1 gene mutant form affects the susceptibility to Benzene (PMID 14694614)
- GSTM1 gene polymorphism affects the reaction [GSTT1 gene polymorphism affects the reaction [NQO1 gene SNP results in increased susceptibility to Benzene]] (PMID 17178637)
- GSTM1 gene polymorphism affects the susceptibility to Benzene (PMID 15226677)
- GSTM1 gene polymorphism results in increased susceptibility to Benzene (PMID 15226677, 15748501)
- GSTM1 protein affects the metabolism of Benzene (PMID 10511268, 15226677)
- [GSTM1 protein affects the metabolism of Benzene] which affects the abundance of muconic acid (PMID 10511268)
- GSTM1 protein affects the susceptibility to Benzene (PMID 29204680)
- GSTM1 protein results in increased metabolism of Benzene (PMID 17885617)
- GSTP1 gene polymorphism affects the susceptibility to Benzene (PMID 15591089)
- GSTP1 protein affects the metabolism of Benzene (PMID 15226677)
- GSTP1 protein results in increased metabolism of Benzene (PMID 17885617)
- GSTT1 gene polymorphism affects the susceptibility to Benzene (PMID 15226677, 15256146, 15591089)
- GSTT1 gene polymorphism results in increased susceptibility to Benzene (PMID 15226677, 15748501, 17119198)
- GSTT1 gene SNP affects the metabolism of Benzene (PMID 30086327)
- [GSTT1 gene SNP affects the metabolism of Benzene] which affects the abundance of S-phenyl-N-acetylcysteine (PMID 30086327)
- GSTT1 polymorphism affects the susceptibility to Benzene (PMID 18836923)
- GSTT1 protein affects the metabolism of Benzene (PMID 15226677)
- GSTT1 protein affects the susceptibility to Benzene (PMID 12460800, 29204680)
- GSTT1 protein polymorphism affects the chemical synthesis of Benzene metabolite (PMID 15935803)
- GSTT1 protein polymorphism affects the metabolism of [Benzene co-treated with Glutathione] (PMID 15533900)
- GSTT1 protein polymorphism affects the susceptibility to Benzene (PMID 15533900, 15935803)
- GSTT1 protein results in increased metabolism of Benzene (PMID 17885617)
- Acetylcysteine inhibits the reaction [Benzene results in increased expression of HMOX1 mRNA] (PMID 21144877)
- Benzene analog binds to and results in decreased activity of HRH3 protein (PMID 16616493)
- IL10 promoter SNP affects the susceptibility to Benzene (PMID 16230423)
- IL12A gene SNP affects the susceptibility to Benzene (PMID 16230423)
- Benzene inhibits the reaction [lipopolysaccharide, E coli O55-B5 results in increased secretion of IL12B protein] (PMID 36416909)
- IL1A gene SNP affects the susceptibility to Benzene (PMID 16230423)
- IL4 promoter SNP affects the susceptibility to Benzene (PMID 16230423)
- [Benzene results in increased methylation of LINC00173 promoter] which results in decreased expression of LINC00173 mRNA (PMID 35135009, 35135009)
- MBP gene SNP affects the susceptibility to Benzene (PMID 21540635)
- MPO gene polymorphism affects the susceptibility to Benzene (PMID 18214807)
- MPO gene SNP affects the susceptibility to Benzene (PMID 21540635)
- MPO gene SNP results in increased susceptibility to Benzene (PMID 15576619)
- MPO protein affects the susceptibility to Benzene (PMID 14761515)
- MPO protein results in increased metabolism of Benzene (PMID 17885617)
- Benzene results in increased expression of and results in increased secretion of MUC1 protein (PMID 33269480)
- NAT2 gene polymorphism affects the susceptibility to Benzene (PMID 15226677)
- NAT2 gene polymorphism results in increased susceptibility to Benzene (PMID 15226677)
- NAT2 protein affects the metabolism of Benzene (PMID 15226677)
- Benzene results in increased localization of and results in increased activity of NFKB1 protein (PMID 11306435)
- NQO1 gene mutant form results in increased susceptibility to Benzene (PMID 9230185)
- NQO1 gene polymorphism affects the susceptibility to Benzene (PMID 15226677, 15256146, 15591089)
- NQO1 gene polymorphism results in increased susceptibility to Benzene (PMID 10393963, 15226677, 15727169)
- NQO1 gene SNP results in increased susceptibility to Benzene (PMID 14694720, 15576619, 15748501)
- NQO1 polymorphism affects the susceptibility to Benzene (PMID 18836923)
- NQO1 protein affects the metabolism of Benzene (PMID 15226677)
- NQO1 protein affects the susceptibility to Benzene (PMID 11882782, 12460800)
- NQO1 protein results in increased metabolism of Benzene (PMID 17885617)
- Benzene analog binds to and results in decreased activity of NR3C1 protein (PMID 17822897)
- NUDT1 gene SNP results in increased susceptibility to Benzene (PMID 16600130)
- OGG1 gene SNP results in increased susceptibility to Benzene (PMID 16600130)
- Decitabine inhibits the reaction [Benzene results in decreased expression of PARP1 mRNA] (PMID 20230882)
- Decitabine inhibits the reaction [Benzene results in increased methylation of PARP1 promoter] (PMID 20230882)
- trichostatin A inhibits the reaction [Benzene results in decreased expression of PARP1 mRNA] (PMID 20230882)
- trichostatin A inhibits the reaction [Benzene results in increased methylation of PARP1 promoter] (PMID 20230882)
- Acetylcysteine inhibits the reaction [Benzene results in increased expression of PMAIP1 mRNA] (PMID 21144877)
- Acetylcysteine inhibits the reaction [Benzene results in increased expression of PTGS2 protein] (PMID 21801798)
- SB 203580 inhibits the reaction [Benzene results in increased expression of PTGS2 protein] (PMID 21801798)
- RAC2 gene SNP affects the susceptibility to Benzene (PMID 21540635)
- Benzene results in increased localization of and results in increased activity of RELA protein (PMID 11306435)
- SULT1A1 protein results in increased metabolism of Benzene (PMID 17479406)
- Benzene results in increased expression of and results in increased secretion of TCRB protein (PMID 14673790)
- Benzene inhibits the reaction [lipopolysaccharide, E coli O55-B5 results in increased secretion of TNF protein] (PMID 36416909)
- TNF gene SNP results in increased susceptibility to Benzene (PMID 16124898)
- TNF promoter SNP results in increased susceptibility to Benzene (PMID 17367855)
- TP53 gene SNP results in increased susceptibility to Benzene (PMID 16728435)
- TP53 SNP affects the susceptibility to Benzene (PMID 18978339)
- TXN protein results in decreased susceptibility to Benzene (PMID 17157166)
- UGT1A6 protein results in increased metabolism of Benzene (PMID 17479406)
- UGT1A7 protein results in increased metabolism of Benzene (PMID 17479406)
- VCAM1 gene SNP affects the susceptibility to Benzene (PMID 16230423, 21540635)
- VEGFA SNP affects the susceptibility to Benzene (PMID 19773279)
- WRN gene SNP results in increased susceptibility to Benzene (PMID 16728435)
- WRN SNP affects the susceptibility to Benzene (PMID 18978339)
- XRCC1 gene polymorphism affects the susceptibility to Benzene (PMID 17095285, 18214807)
- XRCC1 gene SNP affects the susceptibility to Benzene (PMID 15612468, 26681190)
- XRCC1 gene SNP results in decreased susceptibility to Benzene (PMID 16284386)
- XRCC1 gene SNP results in increased susceptibility to Benzene (PMID 16284386)

Effects on cell and tissue processes:
- Benzene results in increased apoptotic process, in Bone Marrow, Mesenchymal Stem Cells, Cells, Cultured (PMID 22960397)
- Benzene affects cellular metabolic process, in Bone Marrow, Mesenchymal Stem Cells, Cells, Cultured (PMID 22960397)
- Benzene results in increased cellular response to DNA damage stimulus, in Blood (PMID 31381583)
- Benzene affects cysteine-type endopeptidase activity, in Bone Marrow, Mesenchymal Stem Cells, Cells, Cultured (PMID 22960397)
- Benzene affects DNA methylation on cytosine, in Leukocytes (PMID 31381583)
- [Benzene results in increased abundance of S-phenyl-N-acetylcysteine] which affects erythrocyte homeostasis, in Blood, Erythrocytes (PMID 32293364)
- [Benzene co-treated with Benzo(a)pyrene co-treated with Arsenic co-treated with Nickel co-treated with Lead co-treated with Cadmium co-treated with Vehicle Emissions] results in increased extracellular vesicle, in Skin, Epidermis (PMID 34044057)
- Benzene results in decreased granulocyte differentiation, in Granulocytes (PMID 15576619)
- [Volatile Organic Compounds results in increased abundance of Benzene] which affects hemopoiesis, in Blood (PMID 31988427)
- Benzene results in decreased leukocyte differentiation, in Leukocytes (PMID 15576619)
- MPO gene SNP affects the reaction [Benzene results in decreased leukocyte differentiation], in Leukocytes (PMID 15576619)
- NQO1 gene SNP affects the reaction [Benzene results in decreased leukocyte differentiation], in Leukocytes (PMID 15576619)
- Benzene affects leukocyte homeostasis, in Leukocytes (PMID 31381583)
- [Volatile Organic Compounds results in increased abundance of Benzene] which affects leukocyte homeostasis, in Leukocytes (PMID 31988427)
- Benzene results in increased micronucleus organization, in Blood (PMID 31381583)
- Benzene results in increased necrotic cell death, in Bone Marrow, Mesenchymal Stem Cells, Cells, Cultured (PMID 22960397)
- Benzene results in decreased platelet formation, in Blood Platelets (PMID 35092719)
- [Volatile Organic Compounds results in increased abundance of Benzene] which affects platelet formation, in Blood Platelets (PMID 31988427)
- Benzene results in decreased platelet morphogenesis, in Blood Platelets (PMID 15576619)
- [Benzene co-treated with Toluene co-treated with ethylbenzene co-treated with Xylenes] results in decreased regulation of mitotic nuclear division, in Mouth Mucosa (PMID 23138419)
- Benzene affects regulation of respiratory gaseous exchange, in Lung (PMID 25108490)
- Benzene results in decreased telomere maintenance, in Leukocytes (PMID 19772576)
